eif3i (ZFIN:ZDB-GENE-040426-1922)
Organism: Danio rerio
Type: Gene Ontology causal activity model

Annotated activities:
- eif3i acts causally upstream of or within sprouting angiogenesis [mutant phenotype: PMID 25147179]
- eif3i acts causally upstream of or within liver development [mutant phenotype: PMID 25147179]